Curated chemical-gene interactions, Comparative Toxicogenomics Database
Organism: organism not stated

Interactions in context:
- the compound analog binds to and results in increased activity of AVPR2 protein (PMID 1399968)
- the compound binds to and results in increased activity of AVPR2 protein (PMID 11711512)

Compound: Deamino Arginine Vasopressin (MeSH D003894)
